Subunit: CCDC8
Organism: Homo sapiens

Complexes listed under this subunit:
CCDC8, ANKRA2 [PDB; PDB:4lg6]